yusED
Bacillus subtilis 168, DBTBS 4.1

Genes
Genes Synonyms Direction Genome position Function COG ID
yusE
- 3365069..3365389 COG0526OC
yusD
- 3364618..3364962

 

Operon evidence: Genome analysis
Reference:

Promoters

Binding factor Regulation Location Absolute position Binding seq.(cis-element) Experimental evidence
Spo0A Positive ND ND ND Molle V, et al. (2003): GS CH

Terminator

Terminator sequence Absolute position Position from stop codon Free energy [kcal/mol] Downstream of
AAGGCATTTTATATAAGCCTTTCTGCTCAAGTGTGCAGAAAGGCTTTTCTTTTGCAGAA
                >>>>>>>>>>        <<<<<<<<<<
3364352..3364379
239..266
-18.7
yusD
